Organism: Homo sapiens
Source: OmniPath curated transcription factor targets

Targets, with the resources that list them (1):
- KLF2 (KLF transcription factor 2): TRRUST; PMID 15835916

Transcription factor: HNRNPD (heterogeneous nuclear ribonucleoprotein D)
